Regulon: ybgA regulon
Species: Bacillus subtilis subsp. subtilis str. 168
Database: Abasy Atlas
Regulator gene: BSU02370, transcriptional regulator-GlcN6P (GntR family)

Repressed targets (4):
- ybgA (BSU02370), GntR family transcriptional regulator: weak evidence
- ybgB (BSU02380), membrane protein: weak evidence
- gamA (BSU02360), glucosamine-6-phosphate deaminase: weak evidence
- gamP (BSU02350), phosphotransferase system (PTS) glucosamine-specific enzyme IICBA component: weak evidence
